SynGO synapse annotation of Parn
GO-CAM causal activity model. Organism: Rattus norvegicus.
Rationale: Fig.1: "Interaction and co-localization of CPEB-containing cytoplasmic complex proteins" - "To assess whether these components were co-localized in dendrites, cultured neurons were coimmunostained for symplekin and each other factor and 3D deconvolved images were analyzed (Figure 1G). CPEB, PARN, Gld2 and Ngd were non-randomly co-localized with symplekin (p > 0.95), while GluR1 was not (Figure 1H). " - "These proteins were also detected in dendritic spines; 3D reconstructions of phalloidin fluorescence (Figure 1J) showed that 23.1% ± 1.24% of spines contained symplekin and 80.1% ± 2.54% of symplekin-positive spines also contained CPEB, Gld2, PARN, or Ngd immunoreactivity (n=40 cells, 1196 spines). These data indicate that the cytoplasmic polyadenylation machinery forms complexes in dendrites and at synapses.". Experimental description: - "Rat hippocampal neuron cultures were prepared as described"

Annotated activities:
1. activity of Parn [cell-based assay, confocal microscopy, immunodetection assay: PMID 22727665]
   occurs in: postsynapse (part of glutamatergic synapse (part of hippocampal formation)) [PMID 22727665]

Gene products: Parn